Organism: Homo sapiens
Source: CollecTRI2
Regulator class: DNA-binding transcription factor
Content: signed links from curated resources and from text mining of abstracts (ExTRI2); counts in brackets are statements of an increase or a decrease

Activated targets (29):
- LHX6 (LIM homeobox 6): ExTRI2; PMID 31376504
- NR4A2 (nuclear receptor subfamily 4 group A member 2): ExTRI2; PMID 19906978
- SCN9A (sodium voltage-gated channel alpha subunit 9): ExTRI2, SIGNOR (3 up, 0 down); PMID 24493753, 20228055
- POU4F3 (POU class 4 homeobox 3): ExTRI2, GEREDB; PMID 8876243
- SNAP25 (synaptosome associated protein 25): ExTRI2, GEREDB (10 up, 0 down); PMID 7797590, 15021903, 9037543, 9223099, 9722627, 8713067
- NTRK3 (neurotrophic receptor tyrosine kinase 3): ExTRI2 (2 up, 0 down); PMID 11493560, 20096094
- BCL2L1 (BCL2 like 1): ExTRI2, NTNU Curated (12 up, 0 down); PMID 12431761, 11273642, 12432261, 11713302, 15492043
- HSP90AA1 (heat shock protein 90 alpha family class A member 1): ExTRI2, TRRUST, GEREDB (3 up, 0 down); PMID 15818685
- PRND (prion like protein doppel): ExTRI2; PMID 15094508, 36215882
- MMP9 (matrix metallopeptidase 9): ExTRI2; PMID 27210747
- OPN4 (opsin 4): ExTRI2; PMID 21925644
- TAC1 (tachykinin precursor 1): ExTRI2; PMID 18400903
- POMC (proopiomelanocortin): ExTRI2; PMID 8989239
- EGR1 (early growth response 1): ExTRI2, GOA, GEREDB (4 up, 0 down); PMID 12934100, 10640682
- GAL (galanin and GMAP prepropeptide): GEREDB; PMID 19135033
- INA (internexin neuronal intermediate filament protein alpha): ExTRI2, GOA, GEREDB (7 up, 0 down); PMID 10329733, 7852360, 8713067, 8621561
- MITF (melanocyte inducing transcription factor): ExTRI2 (3 up, 0 down); PMID 32532957
- DRGX (dorsal root ganglia homeobox): ExTRI2 (2 up, 0 down); PMID 25138281
- POU4F2 (POU class 4 homeobox 2): ExTRI2, GOA, GEREDB (2 up, 1 down); PMID 8876243, 11493560, 15647317
- PVALB (parvalbumin): ExTRI2; PMID 11493560, 15126036
- NTRK1 (neurotrophic receptor tyrosine kinase 1): ExTRI2, GOA, NTNU Curated (17 up, 0 down); PMID 12810599, 18086126, 17011544, 19016376, 15492043, 22798206, 10357931
- EREG (epiregulin): ExTRI2; PMID 10526314
- NOS2 (nitric oxide synthase 2): ExTRI2 (2 up, 0 down); PMID 9878805
- BCL2 (BCL2 apoptosis regulator): ExTRI2, GOA, NTNU Curated (21 up, 4 down); PMID 10329733, 12431761, 20530667, 9642226, 12598723, 12203124, 15021903, 11053412 and 6 more
- GFAP (glial fibrillary acidic protein): ExTRI2; PMID 21821293
- RIT2 (Ras like without CAAX 2): GOA; PMID 23805044
- RAG1 (recombination activating 1): ExTRI2; PMID 25312244
- CDKN1A (cyclin dependent kinase inhibitor 1A): ExTRI2, GOA, GEREDB, NTNU Curated (12 up, 0 down); PMID 18421303, 17145718, 12203124, 12433990, 15021903
- HSPB1 (heat shock protein family B (small) member 1): ExTRI2, NTNU Curated; PMID 18368538, 15272315

Repressed targets (22):
- BRCA1 (BRCA1 DNA repair associated): ExTRI2, GEREDB, NTNU Curated (2 up, 1 down); PMID 11470235, 12841847
- IL2 (interleukin 2): ExTRI2, NTNU Curated (0 up, 2 down); PMID 8234287
- CTSB (cathepsin B): ExTRI2; PMID 19288186
- JUP (junction plakoglobin): NTNU Curated; PMID 16152597
- TP53 (tumor protein p53): ExTRI2, GEREDB, NTNU Curated (6 up, 1 down); PMID 12431761, 17145718, 15532030
- FGF10 (fibroblast growth factor 10): ExTRI2; PMID 16838370
- CNTN2 (contactin 2): ExTRI2 (0 up, 2 down); PMID 12598723
- NEUROD4 (neuronal differentiation 4): ExTRI2; PMID 17196582, 21734270
- RUNX3 (RUNX family transcription factor 3): ExTRI2 (0 up, 2 down); PMID 20096094
- RUNX1 (RUNX family transcription factor 1): ExTRI2 (1 up, 1 down); PMID 22326227, 20096094
- CCND1 (cyclin D1): GOA
- TH (tyrosine hydroxylase): ExTRI2, GEREDB; PMID 15725417
- PIP5K1C (phosphatidylinositol-4-phosphate 5-kinase type 1 gamma): ExTRI2; PMID 29020859
- BAX (BCL2 associated X, apoptosis regulator): ExTRI2, GOA, NTNU Curated (2 up, 12 down); PMID 18421303, 12433990, 17145718, 15598651, 27451431, 12203124
- NTRK2 (neurotrophic receptor tyrosine kinase 2): ExTRI2 (1 up, 1 down); PMID 20096094, 10357931
- STAT3 (signal transducer and activator of transcription 3): ExTRI2 (0 up, 2 down); PMID 32474599, 37962640
- CALCA (calcitonin related polypeptide alpha): ExTRI2; PMID 11930150, 12150774
- NEUROD1 (neuronal differentiation 1): ExTRI2; PMID 17196582
- MET (MET proto-oncogene, receptor tyrosine kinase): ExTRI2 (0 up, 3 down); PMID 32474599
- CALB1 (calbindin 1): ExTRI2 (0 up, 3 down); PMID 19288186, 12150774
- PMAIP1 (phorbol-12-myristate-13-acetate-induced protein 1): ExTRI2, GOA, NTNU Curated (0 up, 7 down); PMID 15598651, 27451431
- CALB2 (calbindin 2): ExTRI2 (0 up, 2 down); PMID 19288186, 12150774

Targets with no sign in the literature, given a positive sign by the database's default rules (10):
- RET (ret proto-oncogene): ExTRI2; PMID 34548095
- MAP2K7 (mitogen-activated protein kinase kinase 7): ExTRI2; PMID 32532957
- HPSE (heparanase): TRRUST; PMID 16112651
- CDH4 (cadherin 4): ExTRI2; PMID 29958540
- NGFR (nerve growth factor receptor): ExTRI2; PMID 12810599
- CITED1 (Cbp/p300 interacting transactivator with ED-rich tail 1): ExTRI2; PMID 9721210
- CRH (corticotropin releasing hormone): ExTRI2; PMID 8989239
- P2RY6 (pyrimidinergic receptor P2Y6): ExTRI2; PMID 22728100
- CLN5 (CLN5 lysosomal BMP synthase): ExTRI2; PMID 8941380
- MAPK10 (mitogen-activated protein kinase 10): ExTRI2; PMID 29958540

Regulator: POU4F1 (POU class 4 homeobox 1)
